An enzyme

Name of this enzyme: Transferred to 1.1.7.1
EC 1.3.7.9
Class: Oxidoreductases > Acting on the CH-CH group of donors > With an iron-sulfur protein as acceptor

Comment:
  Transferred entry: 4-hydroxybenzoyl-CoA reductase. Now classified as EC 1.1.7.1, 4-hydroxybenzoyl-CoA reductase.

History:
  EC 1.3.7.9 created 2000 as EC 1.3.99.20, transferred 2011 to EC 1.3.7.9, deleted 2020
